Pathway figure: Oncogenic signals regulate each stage of translation
Paper: Translational Control in Cancer Etiology. Davide Ruggero. Cold Spring Harb Perspect Biol. 2013 Feb;5(2):a012336. PMC3552512, F3
Candidate Homo sapiens genes, from OCR of the figure and alias matching: MTOR, RICTOR, EIF4E, MYC, EEF2, POLI

Caption: Oncogenic signals regulate each stage of translation. Oncogenic stimuli (red) such as PI3K-AKT-mTOR, Myc, and Ras promote protein synthesis by coordinating the regulation of ribosome biogenesis, translation initiation, and translation elongation. The PI3K-AKT-mTOR signaling pathway promotes ribosome biogenesis through both enhanced rRNA synthesis and enhanced ribosomal protein production (; ; ). This signaling pathway stimulates translation initiation predominantly through mTORC1-dependent hyperactivation of eIF4E. In the absence of signaling, hypophosphorylated 4E-BPs bind to and inhibit eIF4E, blocking its ability to interact with eIF4G. PI3K-AKT signaling activates mTORC1, initiating a series of phosphorylations that release 4E-BPs from eIF4E. This allows for eIF4G binding to eIF4E and the subsequent recruitment of the 40S ribosomal subunit. Furthermore, S6K1/2 downstream mammalian target of rapamycin (mTOR) affects the efficiency of translation initiation and elongation (). In addition, Ras-MAP kinase signaling up-regulates eIF4E activation via phosphorylation at serine 209. Myc promotes protein synthesis by increasing the transcription of multiple translational components including eIF4E mRNA. Together, these oncogenic stimuli regulate the multiple stages of translation to drive both global changes in protein synthesis as well as selective changes in the translation of specific mRNAs. Multiple approaches (blue) are used to therapeutically target the translational apparatus including rapamycin, ATP-active site inhibitors of mTOR, MNK1/2 kinase inhibitors, 4EGI-1, and eIF4E antisense oligonucleotides (ASO).
